Automatic matches of the figure's words to Homo sapiens gene names (unchecked): AIRE, CD28, FOXP3

Caption: A Sex steroids decrease the expression of Dll in cortical thymic epithelial cells (cTEC), which results increase thymopoiesis. Dihydrotestosterone (DHT) increases the expression of AIRE in medullary thymic epithelial cells and assists in negative selection of T cells, on the other hand estrogens exhibit opposite effect by decreasing AIRE transcription. CD11c+ cortical dendritic cells play a crucial role in clonal deletion of activated caspase. B In presence of steroids DCs fail to prime T helper cells toward Th1. C CD28 signaling protects single positive T cells from glucocorticoid-induced apoptosis. This event exclusively occurs in later stage of thymocyte maturation. B7-1 (CD80) and B7-2 (CD86) are the ligands of CD28 are expressed in the corticomedullary region and medullary region of thymus where only single positive T cells are observed. CD28 signaling is crucial to maintain sustained expression of antiapoptotic molecule Bcl-XL and downregulate the expression of pro-apoptotic molecule Bak via calmodulin and phosphatidylinositol 3 kinase (PI3K)-dependent pathway D Glucocorticoid-bound glucocorticoids receptor (GC/GR) induces glucocorticoid-induced leucine zipper (GILZ), which in turn induce FoxP3 expression, and thereby promoted peripheral Treg (pTreg) differentiation. (Figure created with BioRender.com).
Paper: Revisiting steroidogenesis and its role in immune regulation with the advanced tools and technologies. Soura Chakraborty, et al. Genes Immun. 2021;22(3):125-140. PMC8277576, F5
Pathway figure: Steroids on T lymphocytes
